# type III secretion system export apparatus protein
KEGG ortholog K22509
Symbol: spaR

Functional classification
KEGG Orthology (KO) > Brite Hierarchies > Protein families: signaling and cellular processes > Secretion system
Secretion system > Type III secretion system > Type III secretion core apparatus

Cross-references
COG: COG4791
TC: 3.A.6.1

References
Groisman EA and Ochman H. Cognate gene clusters govern invasion of host epithelial cells by Salmonella typhimurium and Shigella flexneri. EMBO J 12:3779-87 (1993) PMID:8404849
